ModelSEED biochemistry: EC 2.A.20

8 reactions.

Phosphate [outside] + H+ [outside] <=> Phosphate [inside] + H+ [inside]
  Inorganic phosphate transporter, rxn05312; EC 2.A.20.-.-; MetaCyc TRANS-RXN-114; BiGG MIR1, PHO84, PHO90, PHO91, PIt2m, PIt2n; Rhea 29939, 29940, 29941, 29942; also called TRANS-RXN-114.cp; phosphate carrier protein; phosphate reversible transport via symport; phosphate transport in/out via proton symporter
H+ [outside] + Propionate [outside] <=> H+ [inside] + Propionate [inside]
  propionate transp or t in via proton symp or t, rxn05634; EC 2.A.20.-.-; dG'0 0.0 +/- 0.5 kcal/mol (Group contribution); BiGG PPAt2, PPAt6; also called propionate transport in/out via proton symport
Phosphate [outside] + H+ [outside] <=> Phosphate [inside] + H+ [inside]
  TRANS-RXN-114.cp, rxn09120; EC 2.A.20.-.-; MetaCyc TRANS-RXN-114; BiGG MIR1, PHO84, PHO90, PHO91, PIt2m, PIt2n; Rhea 29939, 29940, 29941, 29942; also called Inorganic phosphate transporter; phosphate carrier protein; phosphate reversible transport via symport; phosphate transport in/out via proton symporter; obsolete duplicate of rxn05312, rxn09723, rxn09811, rxn09833, rxn09872, rxn34261
Phosphate [inside] + H+ [inside] <=> Phosphate [outside] + H+ [outside]
  Mitochondrial phosphate carrier protein, rxn09723; EC 2.A.20.-.-; MetaCyc TRANS-RXN-114; BiGG MIR1, PHO84, PHO90, PHO91, PIt2m, PIt2n; Rhea 29939, 29940, 29941, 29942; also called Inorganic phosphate transporter; TRANS-RXN-114.cp; phosphate carrier protein; phosphate reversible transport via symport; obsolete duplicate of rxn05312, rxn09120, rxn09811, rxn09833, rxn09872, rxn34261
Phosphate [inside] + H+ [inside] <=> Phosphate [outside] + H+ [outside]
  phosphate nuclear transport via proton symport, rxn09811; EC 2.A.20.-.-; MetaCyc TRANS-RXN-114; BiGG MIR1, PHO84, PHO90, PHO91, PIt2m, PIt2n; Rhea 29939, 29940, 29941, 29942; also called Inorganic phosphate transporter; TRANS-RXN-114.cp; phosphate carrier protein; phosphate reversible transport via symport; obsolete duplicate of rxn05312, rxn09120, rxn09723, rxn09833, rxn09872, rxn34261
Phosphate [inside] + H+ [inside] <=> Phosphate [outside] + H+ [outside]
  phosphate peroxisomal transport via proton symport, rxn09833; EC 2.A.20.-.-; MetaCyc TRANS-RXN-114; BiGG MIR1, PHO84, PHO90, PHO91, PIt2m, PIt2n; Rhea 29939, 29940, 29941, 29942; also called Inorganic phosphate transporter; TRANS-RXN-114.cp; phosphate carrier protein; phosphate reversible transport via symport; obsolete duplicate of rxn05312, rxn09120, rxn09723, rxn09811, rxn09872, rxn34261
Phosphate [inside] + H+ [inside] <=> Phosphate [outside] + H+ [outside]
  phosphate vacuolar transport via proton symport, rxn09872; EC 2.A.20.-.-; MetaCyc TRANS-RXN-114; BiGG MIR1, PHO84, PHO90, PHO91, PIt2m, PIt2n; Rhea 29939, 29940, 29941, 29942; also called Inorganic phosphate transporter; TRANS-RXN-114.cp; phosphate carrier protein; phosphate reversible transport via symport; obsolete duplicate of rxn05312, rxn09120, rxn09723, rxn09811, rxn09833, rxn34261
Phosphate [inside] + H+ [inside] <=> Phosphate [outside] + H+ [outside]
  phosphate peroxisomal transport via proton symport, rxn34261; EC 2.A.20.-.-; MetaCyc TRANS-RXN-114; BiGG MIR1, PHO84, PHO90, PHO91, PIt2m, PIt2n; Rhea 29939, 29940, 29941, 29942; also called Inorganic phosphate transporter; TRANS-RXN-114.cp; phosphate carrier protein; phosphate reversible transport via symport; obsolete duplicate of rxn05312, rxn09120, rxn09723, rxn09811, rxn09833, rxn09872